# CHEBI:166824+CHEBI:53000+HLA-DOA+HLA-DOB
Organism: Homo sapiens
Identifier: complex of CHEBI:166824_CHEBI:53000_P06340_P13765

Regulation collected from pathway and interaction resources:
LAG3 (Lymphocyte activation gene 3 protein) inhibits CHEBI:166824+CHEBI:53000+HLA-DOA+HLA-DOB [SIGNOR; PMID 35413245]